Biotin metabolism in Plasmodium falciparum 3D7
Subsystem of iAM_Pf480, a genome-scale metabolic model of Plasmodium falciparum 3D7. It holds 1 reaction and 2 genes.
The model file names no subsystems; reactions are grouped by the subsystem or pathway that their identifiers have in BiGG, VMH, KEGG or MetaCyc, so a group may be only a fragment of its pathway.

reaction | equation | compartment | EC | gene rule | PMID
Biotin acetyl CoA carboxylase ligase | ATP + Biotin + H+ => Biotinyl 5 AMP + Diphosphate | cytosol | 6.3.4.10, 6.2.1.11, 6.3.4.15, 6.3.4.11, 6.3.4.9 | HCS2 [PF3D7_1460000] or ACC [PF3D7_1469600] | -